Possible Homo sapiens genes, matched automatically to the figure's text: TLR2, TLR4, FYN, MYD88, IRF3, CD4

Caption: The virus engages the internalizing receptor Coxsackie-Adeno Receptor (CAR) whose tyrosine kinases Fyn and Abl can facilitate viral remodeling of cytoskeleton to gain entry, further aided by co-receptor decay accelerating factor (DAF), associated with tyrosine kinase p56lck. The viral components can interact with MDA5/RIG-I to activate NF-kB, or engage the cell surface toll-like receptors (TLR) through adaptor MyD88 and downstream signal intermediates such as IRAK-4 and TRAF6. These pathways facilitate viral proliferation and host immune tissue damage. On the other hand, activation of TRIF-IRF3/IRF7 pathway leading to type I interferon (IFN) production is protective. There is mutual counter-regulation of the MyD88 –IRAK4 and TRIF-IRF3 pathways. The subsequent maturation of CD4+ / CD8+ T cell subsets is also detrimental for the host, in contrast to the T regulatory cells which are host-protective. Cross talk between acquired and innate immune signaling pathways modulate the host response to viral infection.
Paper: Role of Innate and Adaptive Immunity in Cardiac Injury and Repair. Slava Epelman, et al. Nat Rev Immunol. ;15(2):117-129. PMC4669103, Figure 4
Pathway figure: Role of Innate and Adaptive Immunity in Cardiac Injury and Repair
